MNXR96759: CELLBpts 2

Reaction: pyruvate (MNXM23) [side 1] + Cellobiose 6 phosphate (MNXM728642) [side 1] = D-cellobiose (MNXM726888) [side 2] + phosphoenolpyruvate (MNXM73) [side 1]
Not balanced or not checked. Transport between compartments.
Compounds:
- pyruvate (MNXM23; chebi:15361), C3H3O3, charge -1, SMILES CC(=O)C(=O)[O-]
- Cellobiose 6 phosphate (MNXM728642; biggM:cellb6p)
- D-cellobiose (MNXM726888; chebi:17057), C12H22O11, charge 0, SMILES OC[C@H]1O[C@@H](O[C@H]2[C@H](O)[C@@H](O)C(O)O[C@@H]2CO)[C@H](O)[C@@H](O)[C@@H]1O
- phosphoenolpyruvate (MNXM73; chebi:58702), C3H2O6P, charge -3, SMILES C=C(OP(=O)([O-])[O-])C(=O)[O-]

The same reaction in each source database:
- BiGG CELLBpts_2 (CELLBpts 2): Pyruvate [cytosol] + Cellobiose 6 phosphate C12H21O14P [cytosol] = 2 H+ [cytosol] + Phosphoenolpyruvate [cytosol] + Cellobiose [extracellular]
- BiGG CLBptspp (Cellobiose transport via PEPPyr periplasm): Pyruvate [cytosol] + Cellobiose 6 phosphate C12H21O14P [cytosol] = Phosphoenolpyruvate [cytosol] + Cellobiose [periplasm]
